# Cysteine and methionine metabolism - Homo sapiens (human)
KEGG pathway hsa00270
Organism: Homo sapiens (human) (Eukaryotes > Animals > Mammals > Primates)
Class: Metabolism > Amino acid metabolism

Cysteine and methionine are sulfur-containing amino acids. Cysteine is synthesized from serine through different pathways in different organism groups. In bacteria and plants, cysteine is converted from serine (via acetylserine) by transfer of hydrogen sulfide. In animals, methionine-derived homocysteine is used as sulfur source and its condensation product with serine (cystathionine) is converted to cysteine. Cysteine is metabolized to pyruvate in multiple routes. Methionine is an essential amino acid, which animals cannot synthesize. In bacteria and plants, methionine is synthesized from aspartate. S-Adenosylmethionine (SAM), synthesized from methionine and ATP, is a methyl group donor in many important transfer reactions including DNA methylation for regulation of gene expression. SAM may also be used to regenerate methionine in the methionine salvage pathway.

Methionine salvage pathway (module M00034, complete in this genome):
(1) L-Methionine => S-Adenosyl-L-methionine. Orthophosphate + Diphosphate + S-Adenosyl-L-methionine <=> ATP + L-Methionine + H2O (R00177, EC 2.5.1.6). Catalysed by S-adenosylmethionine synthetase: MAT2B (27430), MAT1A (4143), MAT2A (4144).
(2) S-Adenosyl-L-methionine => S-Adenosylmethioninamine. S-Adenosyl-L-methionine + H+ <=> S-Adenosylmethioninamine + CO2 (R00178, EC 4.1.1.50). Catalysed by S-adenosylmethionine decarboxylase: AMD1 (262).
(3) S-Adenosylmethioninamine => 5'-Methylthioadenosine. S-Adenosylmethioninamine + Putrescine <=> 5'-Methylthioadenosine + Spermidine (R01920, EC 2.5.1.16). Catalysed by spermidine synthase: SRM (6723).
(4) 5'-Methylthioadenosine => 5-Methylthio-D-ribose. Reaction R01401. No gene is listed for this step.
(5) 5-Methylthio-D-ribose => S-Methyl-5-thio-D-ribose 1-phosphate. Reaction R04143. No gene is listed for this step.
Alternative to steps 4-5: 5'-Methylthioadenosine => S-Methyl-5-thio-D-ribose 1-phosphate. 5'-Methylthioadenosine + Orthophosphate <=> Adenine + S-Methyl-5-thio-D-ribose 1-phosphate (R01402, EC 2.4.2.28). Catalysed by 5'-methylthioadenosine phosphorylase: MTAP (4507); purine-nucleoside/S-methyl-5'-thioadenosine phosphorylase / adenosine deaminase: LACC1 (144811).
(6) S-Methyl-5-thio-D-ribose 1-phosphate <=> S-Methyl-5-thio-D-ribulose 1-phosphate (R04420, EC 5.3.1.23). Catalysed by methylthioribose-1-phosphate isomerase: MRI1 (84245).
(7) S-Methyl-5-thio-D-ribulose 1-phosphate => 2,3-Diketo-5-methylthiopentyl-1-phosphate. S-Methyl-5-thio-D-ribulose 1-phosphate <=> 2,3-Diketo-5-methylthiopentyl-1-phosphate + H2O (R07392, EC 4.2.1.109). Catalysed by methylthioribulose-1-phosphate dehydratase: APIP (51074).
(8) 2,3-Diketo-5-methylthiopentyl-1-phosphate => 2-Hydroxy-3-keto-5-methylthiopentenyl-1-phosphate. Reaction R07393. No gene is listed for this step.
(9) 2-Hydroxy-3-keto-5-methylthiopentenyl-1-phosphate => 1,2-Dihydroxy-5-(methylthio)pent-1-en-3-one. Reaction R07394. No gene is listed for this step.
Alternative to steps 8-9: 2,3-Diketo-5-methylthiopentyl-1-phosphate => 1,2-Dihydroxy-5-(methylthio)pent-1-en-3-one. 2,3-Diketo-5-methylthiopentyl-1-phosphate + H2O <=> 1,2-Dihydroxy-5-(methylthio)pent-1-en-3-one + Orthophosphate (R07395, EC 3.1.3.77). Catalysed by enolase-phosphatase E1: ENOPH1 (58478).
(10) 1,2-Dihydroxy-5-(methylthio)pent-1-en-3-one => 4-Methylthio-2-oxobutanoic acid. 1,2-Dihydroxy-5-(methylthio)pent-1-en-3-one + Oxygen <=> 4-Methylthio-2-oxobutanoic acid + Formate (R07364, EC 1.13.11.54). Catalysed by 1,2-dihydroxy-3-keto-5-methylthiopentene dioxygenase: ADI1 (55256).
(11) 4-Methylthio-2-oxobutanoic acid => L-Methionine. 4-Methylthio-2-oxobutanoic acid + L-Glutamate <=> L-Methionine + 2-Oxoglutarate (R07396, EC 2.6.1.5). Catalysed by tyrosine aminotransferase: TAT (6898).

Methionine degradation (module M00035, complete in this genome):
(1) L-Methionine => S-Adenosyl-L-methionine. Reaction R00177 (MAT2B, MAT1A, MAT2A), as in step 1 of module M00034.
(2) S-Adenosyl-L-methionine => S-Adenosyl-L-homocysteine. S-Adenosyl-L-methionine + DNA cytosine <=> S-Adenosyl-L-homocysteine + 5-Methylcytosine in DNA (R04858, EC 2.1.1.37). Catalysed by DNA (cytosine-5)-methyltransferase 1: DNMT1 (1786), DNMT3A (1788), DNMT3B (1789).
(3) S-Adenosyl-L-homocysteine => L-Homocysteine. S-Adenosyl-L-homocysteine + H2O <=> Adenosine + L-Homocysteine (R00192, EC 3.13.2.1). Catalysed by adenosylhomocysteinase: AHCYL1 (10768), AHCY (191), AHCYL2 (23382).
(4) L-Serine + L-Homocysteine => L-Cystathionine. L-Serine + L-Homocysteine <=> L-Cystathionine + H2O (R01290, EC 4.2.1.22). Catalysed by cystathionine beta-synthase: CBS (102724560), CBS (875).

Further reactions:
L-Cystathionine => L-Homocysteine. L-Cystathionine + H2O <=> L-Homocysteine + Ammonia + Pyruvate (R01286, EC 4.4.1.13). Catalysed by kynurenine---oxoglutarate transaminase / cysteine-S-conjugate beta-lyase / glutamine---phenylpyruvate transaminase: KYAT3 (56267), KYAT1 (883).
L-Homocysteine => L-Methionine. 5-Methyltetrahydrofolate + L-Homocysteine <=> Tetrahydrofolate + L-Methionine (R00946, EC 2.1.1.13). Catalysed by 5-methyltetrahydrofolate--homocysteine methyltransferase: MTR (4548).
L-Cystathionine <=> L-Cysteine. L-Cystathionine + H2O <=> L-Cysteine + Ammonia + 2-Oxobutanoate (R01001, EC 4.4.1.1). Catalysed by cystathionine gamma-lyase: CTH (1491).
4-Methylthio-2-oxobutanoic acid => L-Methionine. L-Methionine + H2O + Oxygen <=> 4-Methylthio-2-oxobutanoic acid + Ammonia + Hydrogen peroxide (R00648, EC 1.4.3.2). Catalysed by L-amino-acid oxidase: IL4I1 (259307).
S-Adenosyl-L-methionine => S-Adenosyl-L-homocysteine. S-Adenosyl-L-methionine + Glycine <=> S-Adenosyl-L-homocysteine + Sarcosine (R00367, EC 2.1.1.20). Catalysed by glycine N-methyltransferase: CNPY3-GNMT (107080644), GNMT (27232).
S-Adenosylmethioninamine => 5'-Methylthioadenosine. S-Adenosylmethioninamine + Spermidine <=> 5'-Methylthioadenosine + Spermine (R02869, EC 2.5.1.22). Catalysed by spermine synthase: SMS (6611).
1,2-Dihydroxy-5-(methylthio)pent-1-en-3-one => 3-(Methylthio)propanoate. 1,2-Dihydroxy-5-(methylthio)pent-1-en-3-one + Oxygen <=> 3-(Methylthio)propanoate + Formate + CO (R07363, EC 1.13.11.53). Catalysed by 1,2-dihydroxy-3-keto-5-methylthiopentene dioxygenase: ADI1.
L-Homocysteine => L-Methionine. Betaine + L-Homocysteine <=> N,N-Dimethylglycine + L-Methionine (R02821, EC 2.1.1.5). Catalysed by betaine-homocysteine S-methyltransferase: BHMT (635).
L-Homocysteine => L-Methionine. S-Methyl-L-methionine + L-Homocysteine <=> 2 L-Methionine (R11063, EC 2.1.1.10). Catalysed by homocysteine S-methyltransferase: BHMT2 (23743).
2-Oxobutanoate <=> (S)-2-Aminobutanoate. (S)-2-Aminobutanoate + 2-Oxoglutarate <=> 2-Oxobutanoate + L-Glutamate (R10991, EC 2.6.1.42). Catalysed by branched-chain amino acid aminotransferase: BCAT1 (586), BCAT2 (587).
(S)-2-Aminobutanoate => gamma-L-Glutamyl-L-2-aminobutyrate. ATP + L-Glutamate + (S)-2-Aminobutanoate <=> ADP + Orthophosphate + gamma-L-Glutamyl-L-2-aminobutyrate (R10993, EC 6.3.2.2). Catalysed by glutamate---cysteine ligase catalytic subunit: GCLC (2729); glutamate---cysteine ligase regulatory subunit: GCLM (2730).
gamma-L-Glutamyl-L-2-aminobutyrate => Ophthalmate. ATP + gamma-L-Glutamyl-L-2-aminobutyrate + Glycine <=> ADP + Orthophosphate + Ophthalmate (R10994, EC 6.3.2.3). Catalysed by glutathione synthase: GSS (2937).
2-Oxobutanoate <=> (S)-2-Aminobutanoate. L-Alanine + 2-Oxobutanoate <=> Pyruvate + (S)-2-Aminobutanoate (R10992, EC 2.6.1.44). Catalysed by alanine-glyoxylate transaminase / (R)-3-amino-2-methylpropionate-pyruvate transaminase: AGXT2 (64902).
L-Cysteine <=> Pyruvate. L-Cysteine + H2O <=> Hydrogen sulfide + Pyruvate + Ammonia (R00782, EC 4.4.1.1, 4.4.1.13). Catalysed by kynurenine---oxoglutarate transaminase / cysteine-S-conjugate beta-lyase / glutamine---phenylpyruvate transaminase: KYAT3, KYAT1; cystathionine gamma-lyase: CTH.
L-Cysteine => 3-Sulfino-L-alanine. L-Cysteine + Oxygen <=> 3-Sulfino-L-alanine (R00893, EC 1.13.11.20). Catalysed by cysteine dioxygenase: CDO1 (1036).
3-Sulfino-L-alanine => 3-Sulfinylpyruvate. 3-Sulfino-L-alanine + 2-Oxoglutarate <=> 3-Sulfinylpyruvate + L-Glutamate (R02619, EC 2.6.1.1). Catalysed by aspartate aminotransferase, cytoplasmic: GOT1L1 (137362), GOT1 (2805); aspartate aminotransferase, mitochondrial: GOT2 (2806).
L-Cysteine <=> Mercaptopyruvate. L-Cysteine + 2-Oxoglutarate <=> Mercaptopyruvate + L-Glutamate (R00895, EC 2.6.1.3). Catalysed by cysteine transaminase: CISD1 (55847).
Mercaptopyruvate => 3-Mercaptolactate. 3-Mercaptolactate + NAD+ <=> Mercaptopyruvate + NADH + H+ (R03104, EC 1.1.1.27). Catalysed by L-lactate dehydrogenase: LDHAL6A (160287), LDHA (3939), LDHB (3945), LDHC (3948), LDHAL6B (92483).
Mercaptopyruvate => Pyruvate. Mercaptopyruvate + Thioredoxin <=> Hydrogen sulfide + Pyruvate + Thioredoxin disulfide (R03105, EC 2.8.1.2). Catalysed by thiosulfate/3-mercaptopyruvate sulfurtransferase: MPST (4357), TST (7263).
L-Cysteine <=> Mercaptopyruvate. L-Cysteine + 2-Oxoglutarate <=> Mercaptopyruvate + Glutamate (R00896, EC 2.6.1.1). Catalysed by aspartate aminotransferase, cytoplasmic: GOT1L1, GOT1; aspartate aminotransferase, mitochondrial: GOT2.
L-Cysteate <=> 3-Sulfopyruvate. L-Cysteate + 2-Oxoglutarate <=> 3-Sulfopyruvate + L-Glutamate (R02433, EC 2.6.1.1). Catalysed by aspartate aminotransferase, cytoplasmic: GOT1L1, GOT1; aspartate aminotransferase, mitochondrial: GOT2.
L-Cystine => Thiocysteine. L-Cystine + H2O <=> Pyruvate + Ammonia + Thiocysteine (R02408, EC 4.4.1.1, 4.4.1.13). Catalysed by kynurenine---oxoglutarate transaminase / cysteine-S-conjugate beta-lyase / glutamine---phenylpyruvate transaminase: KYAT3, KYAT1; cystathionine gamma-lyase: CTH.
L-Serine => Dehydroalanine. L-Serine <=> Dehydroalanine + H2O (R00590, EC 4.3.1.17). Catalysed by L-serine dehydratase: SDS (10993); L-serine/L-threonine ammonia-lyase: SDS (10993), SDSL (113675).
O-Phospho-L-serine <=> 3-Phosphonooxypyruvate. O-Phospho-L-serine + 2-Oxoglutarate <=> 3-Phosphonooxypyruvate + L-Glutamate (R04173, EC 2.6.1.52). Catalysed by phosphoserine aminotransferase: PSAT1 (29968).
3-Phosphonooxypyruvate <=> 3-Phospho-D-glycerate. 3-Phospho-D-glycerate + NAD+ <=> 3-Phosphonooxypyruvate + NADH + H+ (R01513, EC 1.1.1.95). Catalysed by D-3-phosphoglycerate dehydrogenase / 2-oxoglutarate reductase: PHGDH (26227).
(2R)-3-Sulfolactate <=> 3-Sulfopyruvate. (2R)-3-Sulfolactate + NAD+ <=> 3-Sulfopyruvate + NADH + H+ (R07136, EC 1.1.1.37). Catalysed by malate dehydrogenase: MDH1 (4190); malate dehydrogenase: MDH2 (4191).

Compounds on the reference map, across all species:
S-Adenosyl-L-methionine; S-Adenosyl-L-homocysteine; Pyruvate; L-Alanine; L-Aspartate; Glutathione; Sulfate; L-Serine; L-Methionine; Sulfite; L-Cysteine; 2-Oxobutanoate; L-Homocysteine; 5'-Methylthioadenosine; 3-Phospho-D-glycerate; L-Homoserine; Hydrogen sulfide; Methanethiol; L-Aspartate 4-semialdehyde; L-Cystine; L-Cysteate; 3-Sulfino-L-alanine; D-Cysteine; Mercaptopyruvate; O-Acetyl-L-serine; O-Phospho-L-serine; O-Acetyl-L-homoserine; O-Phospho-L-homoserine; O-Succinyl-L-homoserine; S-Adenosylmethioninamine; 4-Methylthio-2-oxobutanoic acid; 1-Aminocyclopropane-1-carboxylate; L-Homocystine; Thiocysteine; Dehydroalanine; L-Cystathionine; (S)-2-Aminobutanoate; L-Methionine S-oxide; 4-Phospho-L-aspartate; 5-Methylthio-D-ribose; N-Formylmethionine; 3-Phosphonooxypyruvate; S-Inosyl-L-homocysteine; S-Ribosyl-L-homocysteine; S-Methyl-5-thio-D-ribose 1-phosphate; S-Methyl-5-thio-D-ribulose 1-phosphate; Nicotianamine; Aminoacyl-L-methionine; S-Glutathionyl-L-cysteine; 3-Sulfinylpyruvate; 3-Sulfopyruvate; 3-Mercaptolactate; S-Sulfo-L-cysteine; Ethylene; 3-(Methylthio)propanoate; Sulfur dioxide; 1-Deoxy-D-xylulose 5-phosphate; HSO3-; (S)-3-Sulfolactate; (2R)-3-Sulfolactate; 1,2-Dihydroxy-5-(methylthio)pent-1-en-3-one; 2,3-Diketo-5-methylthiopentyl-1-phosphate; 2-Hydroxy-3-keto-5-methylthiopentenyl-1-phosphate; N-Acyl-L-homoserine lactone; 5'-S-Methyl-5'-thioinosine; gamma-L-Glutamyl-L-2-aminobutyrate; Ophthalmate; S-Methyl-1-thio-D-xylulose 5-phosphate

Modules complete in this genome:
Methionine degradation (M00035)
Methionine salvage pathway (M00034)
Cysteine biosynthesis, homocysteine + serine => cysteine (M00338)

Network elements:
Methionine degradation (N01607): Met -- MAT >> (GNMT,DNMT) >> AHCY -> Hcy+Adenosine
Cysteine biosynthesis (N01628): Ser+Hcy -- CBS >> CTH -> Cys
Remethylation, Hcy to Met (N01630): Hcy+5-MTHF -- (BHMT1/2,MTR) -> Met+THF

Drugs:
Azacitidine (JAN/USAN/INN); Decitabine (USAN/INN); Mitoguazone (INN); Roducitabine (USAN); Pegtibatinase (USAN)

Related pathways:
Glycolysis / Gluconeogenesis; Alanine, aspartate and glutamate metabolism; Glycine, serine and threonine metabolism; Valine, leucine and isoleucine biosynthesis; Taurine and hypotaurine metabolism; Glutathione metabolism; Pyruvate metabolism; Propanoate metabolism; Pantothenate and CoA biosynthesis; Terpenoid backbone biosynthesis; Sulfur metabolism

References:
Sekowska A et al. Bacterial variations on the methionine salvage pathway. BMC Microbiol 4:9 (2004) doi:10.1186/1471-2180-4-9
Ashida H et al. A functional link between RuBisCO-like protein of Bacillus and photosynthetic RuBisCO. Science 302:286-90 (2003) doi:10.1126/science.1086997
Sekowska A and Danchin A. The methionine salvage pathway in Bacillus subtilis. BMC Microbiol 2:8 (2002) doi:10.1186/1471-2180-2-8
Berger BJ et al. Methionine regeneration and aminotransferases in Bacillus subtilis, Bacillus cereus, and Bacillus anthracis. J Bacteriol 185:2418-31 (2003) doi:10.1128/JB.185.8.2418-2431.2003
Goyer A et al. Functional characterization of a methionine gamma-lyase in Arabidopsis and its implication in an alternative to the reverse trans-sulfuration pathway. Plant Cell Physiol 48:232-42 (2007) doi:10.1093/pcp/pcl055
Rebeille F et al. Methionine catabolism in Arabidopsis cells is initiated by a gamma-cleavage process and leads to S-methylcysteine and isoleucine syntheses. Proc Natl Acad Sci U S A 103:15687-92 (2006) doi:10.1073/pnas.0606195103
Pirkov I et al. A complete inventory of all enzymes in the eukaryotic methionine salvage pathway. FEBS J 275:4111-20 (2008) doi:10.1111/j.1742-4658.2008.06552.x
Ashida H et al. Enzymatic characterization of 5-methylthioribulose-1-phosphate dehydratase of the methionine salvage pathway in Bacillus subtilis. Biosci Biotechnol Biochem 72:959-67 (2008) doi:10.1271/bbb.70651
Kitabatake M et al. Cysteine biosynthesis pathway in the archaeon Methanosarcina barkeri encoded by acquired bacterial genes? J Bacteriol 182:143-5 (2000) doi:10.1128/JB.182.1.143-145.2000
Mino K and Ishikawa K. Characterization of a novel thermostable O-acetylserine sulfhydrylase from Aeropyrum pernix K1. J Bacteriol 185:2277-84 (2003) doi:10.1128/JB.185.7.2277-2284.2003
Tanabe S. Development of assay methods for endogenous inorganic sulfur compounds and sulfurtransferases and evaluation of the physiological functions of bound sulfur. Yakugaku Zasshi 128:881-900 (2008) doi:10.1248/yakushi.128.881
Nishizuka Y et al. [Cellular Functions and Metabolic Maps] (In Japanese) Tokyo Kagaku Dojin (1997)
Gutierrez JA et al. Transition state analogs of 5'-methylthioadenosine nucleosidase disrupt quorum sensing. Nat Chem Biol 5:251-7 (2009) doi:10.1038/nchembio.153
